Alimemazine (INN)
KEGG drug D07125
Also called: Trimeprazine (BAN); Repeltin (TN)

Properties:
- Formula: C18H22N2S
- Exact mass: 298.1504
- Mol weight: 298.4457

Efficacy:
- Antiallergic, H1 receptor antagonist

Targets:
- HRH1

Pathways of the targets:
- Neuroactive ligand-receptor interaction (hsa04080)
- Inflammatory mediator regulation of TRP channels (hsa04750)

Interactions:
- Drug interaction

Class:
- Anti-allergic agent
- DG01557  Histamine receptor antagonist
- DG01482  Histamine receptor H1 antagonist

Classification:
- Anatomical Therapeutic Chemical (ATC) classification > R RESPIRATORY SYSTEM > R06 ANTIHISTAMINES FOR SYSTEMIC USE > R06A ANTIHISTAMINES FOR SYSTEMIC USE > R06AD Phenothiazine derivatives > R06AD01 Alimemazine
- Risk category of Japanese OTC drugs > Second-class OTC drugs > Inorganic and organic chemicals > Alimemazine
- Risk category of Japanese OTC drugs > Third-class OTC drugs > Inorganic and organic chemicals > Alimemazine
- Drug groups > Anti-allergic agent > DG01557  Histamine receptor antagonist > DG01482  Histamine receptor H1 antagonist > DG01101  Alimemazine
- Target-based classification of drugs > G Protein-coupled receptors > Rhodopsin family > Histamine > HRH1

Comment:
- Phenothiazine derivative
- Same as: C07172
- ATC code: R06AD01
- Chemical structure group: DG01101
- Product (DG01101): D02245<JP>

Cross-references:
- CAS: 84-96-8
- PubChem: 51091464
- ChEBI: 9725
- LigandBox: D07125
- NIKKAJI: J4.905K
